Reaction: a protein with sequence SGFRK-NH2 (MNXM21350) + a protein with-sequence TSAVLQ (MNXM21353) = a protein with sequence TSAVLQSGFRK-NH2 (MNXM21354)
Not balanced or not checked.

The same reaction in each source database:
- ModelSEED: Protein-with-sequence-TSAVLQSGFRK-NH2 = Protein-with-sequence-SGFRK-NH2 + Protein-with-sequence-TSAVLQ

Names: severe acute respiratory syndrome coronavirus main protease; 3C-like protease; 3cLpro; Mpro; RXN-11138.c; SARS 3C-like protease; SARS coronavirus 3CL protease; SARS coronavirus main peptidase; SARS coronavirus main protease; SARS coronavirus main proteinase; SARS-CoV 3CLpro enzyme; SARS-CoV Mpro; SARS-CoV main protease; coronavirus 3C-like protease
EC numbers: 3.4.22.69 (SARS coronavirus main proteinase)
Source identifiers: ModelSEED rxn21428
MetaNetX MNXR175934
